Rian (MGI:MGI:1922995)
Organism: Mus musculus, Homo sapiens
Type: Gene Ontology causal activity model

Annotated activities:
- Rian acts causally upstream of or within negative regulation of hepatic stellate cell activation (input Mmp2; input Pcna; input Acta2; input Col1a1) [RNAi: PMID 29636669]
- Rian acts causally upstream of or within negative regulation of cell population proliferation [mutant phenotype: PMID 22733778]
- Rian acts causally upstream of or within negative regulation of Notch signaling pathway (occurs in hepatic stellate cell; input Notch2; input Hes1; input Notch3) [RNAi: PMID 29636669]
- Rian acts causally upstream of or within negative regulation of hepatic stellate cell activation (input PCNA; input ACTA2; input COL1A1; input MMP2) [RNAi: PMID 29636669]
- Rian acts causally upstream of or within epithelial to mesenchymal transition (occurs in cellular_component; occurs in hepatocyte) [RNAi: PMID 31711641]
- Rian acts causally upstream of or within negative regulation of hepatic stellate cell activation [RNAi: PMID 31711641]
- Rian acts causally upstream of or within negative regulation of Notch signaling pathway [RNAi: PMID 31711641]
- Rian acts causally upstream of or within epithelial to mesenchymal transition (occurs in hepatocyte; input Vim; input Cdh1; input Cdh2) [RNAi: PMID 29636669]
- Rian has no recorded molecular function [no data found: GO_REF:0000015]
- Rian acts causally upstream of or within negative regulation of Notch signaling pathway (occurs in hepatocyte; input Notch3; input Hes1; input Notch2) [RNAi: PMID 29636669]
Other statements:
- Rian (located in nucleus (part of hepatic stellate cell)) [sequence orthology: PMID 29636669]
- Rian (located in nucleus (part of hepatocyte)) [direct assay: PMID 29636669]
- Rian (located in nucleus) [direct assay: PMID 11481034]
- Rian (located in nucleus) [direct assay: PMID 31711641]